Copper
Locusta migratoria, Comparative Toxicogenomics Database, MeSH D003300

Copper results in decreased activity of protein:
- GSTS5 (PMID 23505503)
